MNXR172021: 6,7-dihydropteridine reductase

Reaction: Quinonoid 7,8-dihydropterin + NADH = Tetrahydropterin + NAD(+)
Not balanced or not checked.
Compounds:
- Quinonoid 7,8-dihydropterin (MNXM1099596; sabiorkM:29852)
- NADH (MNXM10; chebi:57945), C21H27N7O14P2, charge -2, SMILES NC(=O)C1=CN([C@@H]2O[C@H](COP(=O)([O-])OP(=O)([O-])OC[C@H]3O[C@@H](N4C=NC5=C4N=CN=C5N)[C@H](O)[C@@H]3O)[C@@H](O)[C@H]2O)C=CC1
- Tetrahydropterin (MNXM819661; sabiorkM:29851), C6H9N5O, charge 0, SMILES N=C1N=C(O)C2=C(NCCN2)N1
- NAD(+) (MNXM8; chebi:57540), C21H26N7O14P2, charge -1, SMILES NC(=O)C1=CC=C[N+]([C@@H]2O[C@H](COP(=O)([O-])OP(=O)([O-])OC[C@H]3O[C@@H](N4C=NC5=C4N=CN=C5N)[C@H](O)[C@@H]3O)[C@@H](O)[C@H]2O)=C1
EC numbers: 1.5.1.34 (6,7-dihydropteridine reductase)

The same reaction in each source database:
- SABIO-RK 14110: NADH + H+ + Quinonoid 7,8-dihydropterin = NAD+ + Tetrahydropterin
